Reaction: UDP + H(+) + trichloroethyl beta-D-glucoside = UDP-alpha-D-glucose + 2,2,2-trichloroethanol
Mass and charge balanced.
Compounds:
- UDP (MNXM1102128; chebi:58223), C9H11N2O12P2, charge -3, SMILES O=C1C=CN([C@@H]2O[C@H](COP(=O)([O-])OP(=O)([O-])[O-])[C@@H](O)[C@H]2O)C(=O)N1
- H(+) (MNXM1; mnx:PROTON), H, charge 1, SMILES [H+]
- trichloroethyl beta-D-glucoside (MNXM22171; chebi:74542), C8H13Cl3O6, charge 0, SMILES OC[C@H]1O[C@@H](OCC(Cl)(Cl)Cl)[C@H](O)[C@@H](O)[C@@H]1O
- UDP-alpha-D-glucose (MNXM1364019; chebi:58885), C15H22N2O17P2, charge -2, SMILES O=C1C=CN([C@@H]2O[C@H](COP(=O)([O-])OP(=O)([O-])O[C@H]3O[C@H](CO)[C@@H](O)[C@H](O)[C@H]3O)[C@@H](O)[C@H]2O)C(=O)N1
- 2,2,2-trichloroethanol (MNXM3152; chebi:28094), C2H3Cl3O, charge 0, SMILES OCC(Cl)(Cl)Cl

The same reaction in each source database:
- MetaCyc: UDP-alpha-D-glucose + trichloroethanol => H+ + trichloroethanol glucoside + UDP
- ModelSEED: Trichloroethanol + UDP-GLUCOSE = UDP + trichloroethanol glucoside
- ModelSEED: UDP-glucose + Trichloroethanol = UDP + trichloroethanol glucoside

Names: RXN-9154.c; RXN-9154.c.metaexp.CPD-12575
EC numbers: 2.4.1
Source identifiers: MetaCyc RXN-9154, ModelSEED rxn25399, ModelSEED rxn37407
MetaNetX MNXR144112
